Relations of Homo sapiens ANGPTL7 in Comparative Toxicogenomics Database, through Pathway Commons

ANGPTL7 is affected by T-2 toxin [PMID 31863870]; aflatoxin B1 [PMID 22100608, 27153756]; deoxynivalenol [PMID 31863870]; nickel atom [PMID 24768652, 25583101]; raloxifene hydrochloride [PMID 16202921]; tert-butyl hydroperoxide [PMID 15336504].